2,4,5,2',5'-pentachlorobiphenyl (part 16 of 17)
Mus musculus, Comparative Toxicogenomics Database, MeSH C009828

- [2,4,4'-trichlorobiphenyl co-treated with 2,5,2',5'-tetrachlorobiphenyl co-treated with 2,4,5,2',5'-pentachlorobiphenyl co-treated with 2,2',3',4,4',5-hexachlorobiphenyl co-treated with 2,4,5,2',4',5'-hexachlorobiphenyl co-treated with PCB 180] results in decreased expression of TMEM163 mRNA (PMID 25510870)
- [2,4,4'-trichlorobiphenyl co-treated with 2,5,2',5'-tetrachlorobiphenyl co-treated with 2,4,5,2',5'-pentachlorobiphenyl co-treated with 2,2',3',4,4',5-hexachlorobiphenyl co-treated with 2,4,5,2',4',5'-hexachlorobiphenyl co-treated with PCB 180] results in increased expression of TMEM171 mRNA (PMID 25510870)
- [2,4,4'-trichlorobiphenyl co-treated with 2,5,2',5'-tetrachlorobiphenyl co-treated with 2,4,5,2',5'-pentachlorobiphenyl co-treated with 2,2',3',4,4',5-hexachlorobiphenyl co-treated with 2,4,5,2',4',5'-hexachlorobiphenyl co-treated with PCB 180] results in decreased expression of TMEM179 mRNA (PMID 25510870)
- [2,4,4'-trichlorobiphenyl co-treated with 2,5,2',5'-tetrachlorobiphenyl co-treated with 2,4,5,2',5'-pentachlorobiphenyl co-treated with 2,2',3',4,4',5-hexachlorobiphenyl co-treated with 2,4,5,2',4',5'-hexachlorobiphenyl co-treated with PCB 180] results in decreased expression of TMEM181A mRNA (PMID 25510870)
- [2,4,4'-trichlorobiphenyl co-treated with 2,5,2',5'-tetrachlorobiphenyl co-treated with 2,4,5,2',5'-pentachlorobiphenyl co-treated with 2,2',3',4,4',5-hexachlorobiphenyl co-treated with 2,4,5,2',4',5'-hexachlorobiphenyl co-treated with PCB 180] results in decreased expression of TMEM181B-PS mRNA (PMID 25510870)
- [2,4,4'-trichlorobiphenyl co-treated with 2,5,2',5'-tetrachlorobiphenyl co-treated with 2,4,5,2',5'-pentachlorobiphenyl co-treated with 2,2',3',4,4',5-hexachlorobiphenyl co-treated with 2,4,5,2',4',5'-hexachlorobiphenyl co-treated with PCB 180] results in decreased expression of TMEM229B mRNA (PMID 25510870)
- [2,4,4'-trichlorobiphenyl co-treated with 2,5,2',5'-tetrachlorobiphenyl co-treated with 2,4,5,2',5'-pentachlorobiphenyl co-treated with 2,2',3',4,4',5-hexachlorobiphenyl co-treated with 2,4,5,2',4',5'-hexachlorobiphenyl co-treated with PCB 180] results in increased expression of TMEM252 mRNA (PMID 25510870)
- [2,4,4'-trichlorobiphenyl co-treated with 2,5,2',5'-tetrachlorobiphenyl co-treated with 2,4,5,2',5'-pentachlorobiphenyl co-treated with 2,2',3',4,4',5-hexachlorobiphenyl co-treated with 2,4,5,2',4',5'-hexachlorobiphenyl co-treated with PCB 180] results in decreased expression of TMEM255A mRNA (PMID 25510870)
- [2,4,4'-trichlorobiphenyl co-treated with 2,5,2',5'-tetrachlorobiphenyl co-treated with 2,4,5,2',5'-pentachlorobiphenyl co-treated with 2,2',3',4,4',5-hexachlorobiphenyl co-treated with 2,4,5,2',4',5'-hexachlorobiphenyl co-treated with PCB 180] results in decreased expression of TMEM38A mRNA (PMID 25510870)
- [2,4,4'-trichlorobiphenyl co-treated with 2,5,2',5'-tetrachlorobiphenyl co-treated with 2,4,5,2',5'-pentachlorobiphenyl co-treated with 2,2',3',4,4',5-hexachlorobiphenyl co-treated with 2,4,5,2',4',5'-hexachlorobiphenyl co-treated with PCB 180] results in increased expression of TMEM51OS1 mRNA (PMID 25510870)
- [2,4,4'-trichlorobiphenyl co-treated with 2,5,2',5'-tetrachlorobiphenyl co-treated with 2,4,5,2',5'-pentachlorobiphenyl co-treated with 2,2',3',4,4',5-hexachlorobiphenyl co-treated with 2,4,5,2',4',5'-hexachlorobiphenyl co-treated with PCB 180] results in decreased expression of TMPRSS11A mRNA (PMID 25510870)
- [2,4,4'-trichlorobiphenyl co-treated with 2,5,2',5'-tetrachlorobiphenyl co-treated with 2,4,5,2',5'-pentachlorobiphenyl co-treated with 2,2',3',4,4',5-hexachlorobiphenyl co-treated with 2,4,5,2',4',5'-hexachlorobiphenyl co-treated with PCB 180] results in increased expression of TMPRSS13 mRNA (PMID 25510870)
- [2,4,4'-trichlorobiphenyl co-treated with 2,5,2',5'-tetrachlorobiphenyl co-treated with 2,4,5,2',5'-pentachlorobiphenyl co-treated with 2,2',3',4,4',5-hexachlorobiphenyl co-treated with 2,4,5,2',4',5'-hexachlorobiphenyl co-treated with PCB 180] results in decreased expression of TMPRSS2 mRNA (PMID 25510870)
- [2,4,4'-trichlorobiphenyl co-treated with 2,5,2',5'-tetrachlorobiphenyl co-treated with 2,4,5,2',5'-pentachlorobiphenyl co-treated with 2,2',3',4,4',5-hexachlorobiphenyl co-treated with 2,4,5,2',4',5'-hexachlorobiphenyl co-treated with PCB 180] results in decreased expression of TMT1A3 mRNA (PMID 25510870)
- [2,4,4'-trichlorobiphenyl co-treated with 2,5,2',5'-tetrachlorobiphenyl co-treated with 2,4,5,2',5'-pentachlorobiphenyl co-treated with 2,2',3',4,4',5-hexachlorobiphenyl co-treated with 2,4,5,2',4',5'-hexachlorobiphenyl co-treated with PCB 180] results in decreased expression of TMTC3 mRNA (PMID 25510870)
- [2,4,5,2',4',5'-hexachlorobiphenyl co-treated with PCB 180 co-treated with 2,4,5,2',5'-pentachlorobiphenyl] inhibits the reaction [Lipopolysaccharides results in increased expression of TNF mRNA] (PMID 26141388)
- [2,4,5,2',4',5'-hexachlorobiphenyl co-treated with PCB 180 co-treated with 2,4,5,2',5'-pentachlorobiphenyl] inhibits the reaction [Lipopolysaccharides results in increased secretion of TNF protein] (PMID 26141388)
- [2,4,5,2',5'-pentachlorobiphenyl co-treated with 2,4,5,2',4',5'-hexachlorobiphenyl co-treated with PCB 180] results in increased expression of TNF mRNA (PMID 24978599)
- [2,4,5,2',5'-pentachlorobiphenyl co-treated with 2,4,5,2',4',5'-hexachlorobiphenyl] inhibits the reaction [Lipopolysaccharides results in increased expression of TNF mRNA] (PMID 26141388)
- [2,4,5,2',5'-pentachlorobiphenyl co-treated with 2,4,5,2',4',5'-hexachlorobiphenyl] inhibits the reaction [Lipopolysaccharides results in increased secretion of TNF protein] (PMID 26141388)
- [2,4,5,2',5'-pentachlorobiphenyl co-treated with 2,4,5,2',4',5'-hexachlorobiphenyl] results in increased expression of TNF mRNA (PMID 24978599)
- [2,4,5,2',5'-pentachlorobiphenyl co-treated with PCB 180] inhibits the reaction [Lipopolysaccharides results in increased expression of TNF mRNA] (PMID 26141388)
- [2,4,5,2',5'-pentachlorobiphenyl co-treated with PCB 180] inhibits the reaction [Lipopolysaccharides results in increased secretion of TNF protein] (PMID 26141388)
- [2,4,5,2',5'-pentachlorobiphenyl co-treated with PCB 180] results in increased expression of TNF mRNA (PMID 24978599)
- [2,4,4'-trichlorobiphenyl co-treated with 2,5,2',5'-tetrachlorobiphenyl co-treated with 2,4,5,2',5'-pentachlorobiphenyl co-treated with 2,2',3',4,4',5-hexachlorobiphenyl co-treated with 2,4,5,2',4',5'-hexachlorobiphenyl co-treated with PCB 180] results in decreased expression of TNFRSF8 mRNA (PMID 25510870)
- [2,4,4'-trichlorobiphenyl co-treated with 2,5,2',5'-tetrachlorobiphenyl co-treated with 2,4,5,2',5'-pentachlorobiphenyl co-treated with 2,2',3',4,4',5-hexachlorobiphenyl co-treated with 2,4,5,2',4',5'-hexachlorobiphenyl co-treated with PCB 180] results in decreased expression of TNFRSF9 mRNA (PMID 25510870)
- [2,4,4'-trichlorobiphenyl co-treated with 2,5,2',5'-tetrachlorobiphenyl co-treated with 2,4,5,2',5'-pentachlorobiphenyl co-treated with 2,2',3',4,4',5-hexachlorobiphenyl co-treated with 2,4,5,2',4',5'-hexachlorobiphenyl co-treated with PCB 180] results in decreased expression of TNFSF12 mRNA (PMID 25510870)
- [2,4,4'-trichlorobiphenyl co-treated with 2,5,2',5'-tetrachlorobiphenyl co-treated with 2,4,5,2',5'-pentachlorobiphenyl co-treated with 2,2',3',4,4',5-hexachlorobiphenyl co-treated with 2,4,5,2',4',5'-hexachlorobiphenyl co-treated with PCB 180] results in decreased expression of TNIP3 mRNA (PMID 25510870)
- [2,4,4'-trichlorobiphenyl co-treated with 2,5,2',5'-tetrachlorobiphenyl co-treated with 2,4,5,2',5'-pentachlorobiphenyl co-treated with 2,2',3',4,4',5-hexachlorobiphenyl co-treated with 2,4,5,2',4',5'-hexachlorobiphenyl co-treated with PCB 180] results in increased expression of TNRC18 mRNA (PMID 25510870)
- [2,4,4'-trichlorobiphenyl co-treated with 2,5,2',5'-tetrachlorobiphenyl co-treated with 2,4,5,2',5'-pentachlorobiphenyl co-treated with 2,2',3',4,4',5-hexachlorobiphenyl co-treated with 2,4,5,2',4',5'-hexachlorobiphenyl co-treated with PCB 180] results in decreased expression of TNS3 mRNA (PMID 25510870)
- [2,4,4'-trichlorobiphenyl co-treated with 2,5,2',5'-tetrachlorobiphenyl co-treated with 2,4,5,2',5'-pentachlorobiphenyl co-treated with 2,2',3',4,4',5-hexachlorobiphenyl co-treated with 2,4,5,2',4',5'-hexachlorobiphenyl co-treated with PCB 180] results in decreased expression of TOMM7 mRNA (PMID 25510870)
- [2,4,4'-trichlorobiphenyl co-treated with 2,5,2',5'-tetrachlorobiphenyl co-treated with 2,4,5,2',5'-pentachlorobiphenyl co-treated with 2,2',3',4,4',5-hexachlorobiphenyl co-treated with 2,4,5,2',4',5'-hexachlorobiphenyl co-treated with PCB 180] results in increased expression of TOP2A mRNA (PMID 25510870)
- [2,4,4'-trichlorobiphenyl co-treated with 2,5,2',5'-tetrachlorobiphenyl co-treated with 2,4,5,2',5'-pentachlorobiphenyl co-treated with 2,2',3',4,4',5-hexachlorobiphenyl co-treated with 2,4,5,2',4',5'-hexachlorobiphenyl co-treated with PCB 180] results in decreased expression of TOPAZ1 mRNA (PMID 25510870)
- [2,4,4'-trichlorobiphenyl co-treated with 2,5,2',5'-tetrachlorobiphenyl co-treated with 2,4,5,2',5'-pentachlorobiphenyl co-treated with 2,2',3',4,4',5-hexachlorobiphenyl co-treated with 2,4,5,2',4',5'-hexachlorobiphenyl co-treated with PCB 180] results in increased expression of TOPBP1 mRNA (PMID 25510870)
- [2,4,4'-trichlorobiphenyl co-treated with 2,5,2',5'-tetrachlorobiphenyl co-treated with 2,4,5,2',5'-pentachlorobiphenyl co-treated with 2,2',3',4,4',5-hexachlorobiphenyl co-treated with 2,4,5,2',4',5'-hexachlorobiphenyl co-treated with PCB 180] results in decreased expression of TOR3A mRNA (PMID 25510870)
- [2,4,4'-trichlorobiphenyl co-treated with 2,5,2',5'-tetrachlorobiphenyl co-treated with 2,4,5,2',5'-pentachlorobiphenyl co-treated with 2,2',3',4,4',5-hexachlorobiphenyl co-treated with 2,4,5,2',4',5'-hexachlorobiphenyl co-treated with PCB 180] results in increased expression of TOX3 mRNA (PMID 25510870)
- [2,4,4'-trichlorobiphenyl co-treated with 2,5,2',5'-tetrachlorobiphenyl co-treated with 2,4,5,2',5'-pentachlorobiphenyl co-treated with 2,2',3',4,4',5-hexachlorobiphenyl co-treated with 2,4,5,2',4',5'-hexachlorobiphenyl co-treated with PCB 180] results in decreased expression of TPGS1 mRNA (PMID 25510870)
- [2,4,4'-trichlorobiphenyl co-treated with 2,5,2',5'-tetrachlorobiphenyl co-treated with 2,4,5,2',5'-pentachlorobiphenyl co-treated with 2,2',3',4,4',5-hexachlorobiphenyl co-treated with 2,4,5,2',4',5'-hexachlorobiphenyl co-treated with PCB 180] results in decreased expression of TPM3 mRNA (PMID 25510870)
- [2,4,4'-trichlorobiphenyl co-treated with 2,5,2',5'-tetrachlorobiphenyl co-treated with 2,4,5,2',5'-pentachlorobiphenyl co-treated with 2,2',3',4,4',5-hexachlorobiphenyl co-treated with 2,4,5,2',4',5'-hexachlorobiphenyl co-treated with PCB 180] results in increased expression of TPM4 mRNA (PMID 25510870)
- [2,4,4'-trichlorobiphenyl co-treated with 2,5,2',5'-tetrachlorobiphenyl co-treated with 2,4,5,2',5'-pentachlorobiphenyl co-treated with 2,2',3',4,4',5-hexachlorobiphenyl co-treated with 2,4,5,2',4',5'-hexachlorobiphenyl co-treated with PCB 180] results in increased expression of TPX2 mRNA (PMID 25510870)
- [2,4,4'-trichlorobiphenyl co-treated with 2,5,2',5'-tetrachlorobiphenyl co-treated with 2,4,5,2',5'-pentachlorobiphenyl co-treated with 2,2',3',4,4',5-hexachlorobiphenyl co-treated with 2,4,5,2',4',5'-hexachlorobiphenyl co-treated with PCB 180] results in increased expression of TRAIP mRNA (PMID 25510870)
- [2,4,4'-trichlorobiphenyl co-treated with 2,5,2',5'-tetrachlorobiphenyl co-treated with 2,4,5,2',5'-pentachlorobiphenyl co-treated with 2,2',3',4,4',5-hexachlorobiphenyl co-treated with 2,4,5,2',4',5'-hexachlorobiphenyl co-treated with PCB 180] results in decreased expression of TRANK1 mRNA (PMID 25510870)
- [2,4,4'-trichlorobiphenyl co-treated with 2,5,2',5'-tetrachlorobiphenyl co-treated with 2,4,5,2',5'-pentachlorobiphenyl co-treated with 2,2',3',4,4',5-hexachlorobiphenyl co-treated with 2,4,5,2',4',5'-hexachlorobiphenyl co-treated with PCB 180] results in decreased expression of TRAV3-4 mRNA (PMID 25510870)
- [2,4,4'-trichlorobiphenyl co-treated with 2,5,2',5'-tetrachlorobiphenyl co-treated with 2,4,5,2',5'-pentachlorobiphenyl co-treated with 2,2',3',4,4',5-hexachlorobiphenyl co-treated with 2,4,5,2',4',5'-hexachlorobiphenyl co-treated with PCB 180] results in decreased expression of TRAV7-4 mRNA (PMID 25510870)
- [2,4,4'-trichlorobiphenyl co-treated with 2,5,2',5'-tetrachlorobiphenyl co-treated with 2,4,5,2',5'-pentachlorobiphenyl co-treated with 2,2',3',4,4',5-hexachlorobiphenyl co-treated with 2,4,5,2',4',5'-hexachlorobiphenyl co-treated with PCB 180] results in decreased expression of TRBV1 mRNA (PMID 25510870)
- [2,4,4'-trichlorobiphenyl co-treated with 2,5,2',5'-tetrachlorobiphenyl co-treated with 2,4,5,2',5'-pentachlorobiphenyl co-treated with 2,2',3',4,4',5-hexachlorobiphenyl co-treated with 2,4,5,2',4',5'-hexachlorobiphenyl co-treated with PCB 180] results in decreased expression of TRDN mRNA (PMID 25510870)
- [2,4,4'-trichlorobiphenyl co-treated with 2,5,2',5'-tetrachlorobiphenyl co-treated with 2,4,5,2',5'-pentachlorobiphenyl co-treated with 2,2',3',4,4',5-hexachlorobiphenyl co-treated with 2,4,5,2',4',5'-hexachlorobiphenyl co-treated with PCB 180] results in increased expression of TRIM59 mRNA (PMID 25510870)
- [2,4,4'-trichlorobiphenyl co-treated with 2,5,2',5'-tetrachlorobiphenyl co-treated with 2,4,5,2',5'-pentachlorobiphenyl co-treated with 2,2',3',4,4',5-hexachlorobiphenyl co-treated with 2,4,5,2',4',5'-hexachlorobiphenyl co-treated with PCB 180] results in increased expression of TRIOBP mRNA (PMID 25510870)
- [2,4,4'-trichlorobiphenyl co-treated with 2,5,2',5'-tetrachlorobiphenyl co-treated with 2,4,5,2',5'-pentachlorobiphenyl co-treated with 2,2',3',4,4',5-hexachlorobiphenyl co-treated with 2,4,5,2',4',5'-hexachlorobiphenyl co-treated with PCB 180] results in increased expression of TRIP13 mRNA (PMID 25510870)
- [2,4,4'-trichlorobiphenyl co-treated with 2,5,2',5'-tetrachlorobiphenyl co-treated with 2,4,5,2',5'-pentachlorobiphenyl co-treated with 2,2',3',4,4',5-hexachlorobiphenyl co-treated with 2,4,5,2',4',5'-hexachlorobiphenyl co-treated with PCB 180] results in increased expression of TROAP mRNA (PMID 25510870)
- [2,4,4'-trichlorobiphenyl co-treated with 2,5,2',5'-tetrachlorobiphenyl co-treated with 2,4,5,2',5'-pentachlorobiphenyl co-treated with 2,2',3',4,4',5-hexachlorobiphenyl co-treated with 2,4,5,2',4',5'-hexachlorobiphenyl co-treated with PCB 180] results in increased expression of TRP53 mRNA (PMID 25510870)
- [2,4,4'-trichlorobiphenyl co-treated with 2,5,2',5'-tetrachlorobiphenyl co-treated with 2,4,5,2',5'-pentachlorobiphenyl co-treated with 2,2',3',4,4',5-hexachlorobiphenyl co-treated with 2,4,5,2',4',5'-hexachlorobiphenyl co-treated with PCB 180] results in increased expression of TRP53 protein (PMID 25510870)
- [2,4,4'-trichlorobiphenyl co-treated with 2,5,2',5'-tetrachlorobiphenyl co-treated with 2,4,5,2',5'-pentachlorobiphenyl co-treated with 2,2',3',4,4',5-hexachlorobiphenyl co-treated with 2,4,5,2',4',5'-hexachlorobiphenyl co-treated with PCB 180] results in increased expression of TRP53I11 mRNA (PMID 25510870)
- [2,4,4'-trichlorobiphenyl co-treated with 2,5,2',5'-tetrachlorobiphenyl co-treated with 2,4,5,2',5'-pentachlorobiphenyl co-treated with 2,2',3',4,4',5-hexachlorobiphenyl co-treated with 2,4,5,2',4',5'-hexachlorobiphenyl co-treated with PCB 180] results in decreased expression of TRPC7 mRNA (PMID 25510870)
- [2,4,4'-trichlorobiphenyl co-treated with 2,5,2',5'-tetrachlorobiphenyl co-treated with 2,4,5,2',5'-pentachlorobiphenyl co-treated with 2,2',3',4,4',5-hexachlorobiphenyl co-treated with 2,4,5,2',4',5'-hexachlorobiphenyl co-treated with PCB 180] results in decreased expression of TSGA13 mRNA (PMID 25510870)
- [2,4,4'-trichlorobiphenyl co-treated with 2,5,2',5'-tetrachlorobiphenyl co-treated with 2,4,5,2',5'-pentachlorobiphenyl co-treated with 2,2',3',4,4',5-hexachlorobiphenyl co-treated with 2,4,5,2',4',5'-hexachlorobiphenyl co-treated with PCB 180] results in increased expression of TSHZ2 mRNA (PMID 25510870)
- [2,4,4'-trichlorobiphenyl co-treated with 2,5,2',5'-tetrachlorobiphenyl co-treated with 2,4,5,2',5'-pentachlorobiphenyl co-treated with 2,2',3',4,4',5-hexachlorobiphenyl co-treated with 2,4,5,2',4',5'-hexachlorobiphenyl co-treated with PCB 180] results in increased expression of TSPAN18 mRNA (PMID 25510870)
- [2,4,4'-trichlorobiphenyl co-treated with 2,5,2',5'-tetrachlorobiphenyl co-treated with 2,4,5,2',5'-pentachlorobiphenyl co-treated with 2,2',3',4,4',5-hexachlorobiphenyl co-treated with 2,4,5,2',4',5'-hexachlorobiphenyl co-treated with PCB 180] results in decreased expression of TSPAN2 mRNA (PMID 25510870)
- [2,4,4'-trichlorobiphenyl co-treated with 2,5,2',5'-tetrachlorobiphenyl co-treated with 2,4,5,2',5'-pentachlorobiphenyl co-treated with 2,2',3',4,4',5-hexachlorobiphenyl co-treated with 2,4,5,2',4',5'-hexachlorobiphenyl co-treated with PCB 180] results in decreased expression of TSPEAR mRNA (PMID 25510870)
- [2,4,4'-trichlorobiphenyl co-treated with 2,5,2',5'-tetrachlorobiphenyl co-treated with 2,4,5,2',5'-pentachlorobiphenyl co-treated with 2,2',3',4,4',5-hexachlorobiphenyl co-treated with 2,4,5,2',4',5'-hexachlorobiphenyl co-treated with PCB 180] results in increased expression of TTC28 mRNA (PMID 25510870)
- [2,4,4'-trichlorobiphenyl co-treated with 2,5,2',5'-tetrachlorobiphenyl co-treated with 2,4,5,2',5'-pentachlorobiphenyl co-treated with 2,2',3',4,4',5-hexachlorobiphenyl co-treated with 2,4,5,2',4',5'-hexachlorobiphenyl co-treated with PCB 180] results in decreased expression of TTC3 mRNA (PMID 25510870)
- [2,4,4'-trichlorobiphenyl co-treated with 2,5,2',5'-tetrachlorobiphenyl co-treated with 2,4,5,2',5'-pentachlorobiphenyl co-treated with 2,2',3',4,4',5-hexachlorobiphenyl co-treated with 2,4,5,2',4',5'-hexachlorobiphenyl co-treated with PCB 180] results in decreased expression of TTC36 mRNA (PMID 25510870)
- [2,4,4'-trichlorobiphenyl co-treated with 2,5,2',5'-tetrachlorobiphenyl co-treated with 2,4,5,2',5'-pentachlorobiphenyl co-treated with 2,2',3',4,4',5-hexachlorobiphenyl co-treated with 2,4,5,2',4',5'-hexachlorobiphenyl co-treated with PCB 180] results in decreased expression of TTC39A mRNA (PMID 25510870)
- [2,4,4'-trichlorobiphenyl co-treated with 2,5,2',5'-tetrachlorobiphenyl co-treated with 2,4,5,2',5'-pentachlorobiphenyl co-treated with 2,2',3',4,4',5-hexachlorobiphenyl co-treated with 2,4,5,2',4',5'-hexachlorobiphenyl co-treated with PCB 180] results in increased expression of TTF2 mRNA (PMID 25510870)
- [2,4,4'-trichlorobiphenyl co-treated with 2,5,2',5'-tetrachlorobiphenyl co-treated with 2,4,5,2',5'-pentachlorobiphenyl co-treated with 2,2',3',4,4',5-hexachlorobiphenyl co-treated with 2,4,5,2',4',5'-hexachlorobiphenyl co-treated with PCB 180] results in increased expression of TTK mRNA (PMID 25510870)
- [2,4,4'-trichlorobiphenyl co-treated with 2,5,2',5'-tetrachlorobiphenyl co-treated with 2,4,5,2',5'-pentachlorobiphenyl co-treated with 2,2',3',4,4',5-hexachlorobiphenyl co-treated with 2,4,5,2',4',5'-hexachlorobiphenyl co-treated with PCB 180] results in decreased expression of TTLL13 mRNA (PMID 25510870)
- [2,4,4'-trichlorobiphenyl co-treated with 2,5,2',5'-tetrachlorobiphenyl co-treated with 2,4,5,2',5'-pentachlorobiphenyl co-treated with 2,2',3',4,4',5-hexachlorobiphenyl co-treated with 2,4,5,2',4',5'-hexachlorobiphenyl co-treated with PCB 180] results in decreased expression of TTLL5 mRNA (PMID 25510870)
- [2,4,4'-trichlorobiphenyl co-treated with 2,5,2',5'-tetrachlorobiphenyl co-treated with 2,4,5,2',5'-pentachlorobiphenyl co-treated with 2,2',3',4,4',5-hexachlorobiphenyl co-treated with 2,4,5,2',4',5'-hexachlorobiphenyl co-treated with PCB 180] results in decreased expression of TTLL7 mRNA (PMID 25510870)
- [2,4,4'-trichlorobiphenyl co-treated with 2,5,2',5'-tetrachlorobiphenyl co-treated with 2,4,5,2',5'-pentachlorobiphenyl co-treated with 2,2',3',4,4',5-hexachlorobiphenyl co-treated with 2,4,5,2',4',5'-hexachlorobiphenyl co-treated with PCB 180] results in decreased expression of TTPA mRNA (PMID 25510870)
- [2,4,4'-trichlorobiphenyl co-treated with 2,5,2',5'-tetrachlorobiphenyl co-treated with 2,4,5,2',5'-pentachlorobiphenyl co-treated with 2,2',3',4,4',5-hexachlorobiphenyl co-treated with 2,4,5,2',4',5'-hexachlorobiphenyl co-treated with PCB 180] results in decreased expression of TTR mRNA (PMID 25510870)
- [2,4,4'-trichlorobiphenyl co-treated with 2,5,2',5'-tetrachlorobiphenyl co-treated with 2,4,5,2',5'-pentachlorobiphenyl co-treated with 2,2',3',4,4',5-hexachlorobiphenyl co-treated with 2,4,5,2',4',5'-hexachlorobiphenyl co-treated with PCB 180] results in decreased expression of TUBA3A mRNA (PMID 25510870)
- [2,4,4'-trichlorobiphenyl co-treated with 2,5,2',5'-tetrachlorobiphenyl co-treated with 2,4,5,2',5'-pentachlorobiphenyl co-treated with 2,2',3',4,4',5-hexachlorobiphenyl co-treated with 2,4,5,2',4',5'-hexachlorobiphenyl co-treated with PCB 180] results in decreased expression of TUBA8 mRNA (PMID 25510870)
- [2,4,4'-trichlorobiphenyl co-treated with 2,5,2',5'-tetrachlorobiphenyl co-treated with 2,4,5,2',5'-pentachlorobiphenyl co-treated with 2,2',3',4,4',5-hexachlorobiphenyl co-treated with 2,4,5,2',4',5'-hexachlorobiphenyl co-treated with PCB 180] results in increased expression of TUBA-RS1 mRNA (PMID 25510870)
- [2,4,4'-trichlorobiphenyl co-treated with 2,5,2',5'-tetrachlorobiphenyl co-treated with 2,4,5,2',5'-pentachlorobiphenyl co-treated with 2,2',3',4,4',5-hexachlorobiphenyl co-treated with 2,4,5,2',4',5'-hexachlorobiphenyl co-treated with PCB 180] results in decreased expression of TUBG2 mRNA (PMID 25510870)
- [2,4,4'-trichlorobiphenyl co-treated with 2,5,2',5'-tetrachlorobiphenyl co-treated with 2,4,5,2',5'-pentachlorobiphenyl co-treated with 2,2',3',4,4',5-hexachlorobiphenyl co-treated with 2,4,5,2',4',5'-hexachlorobiphenyl co-treated with PCB 180] results in increased expression of TUG1 mRNA (PMID 25510870)
- [2,4,4'-trichlorobiphenyl co-treated with 2,5,2',5'-tetrachlorobiphenyl co-treated with 2,4,5,2',5'-pentachlorobiphenyl co-treated with 2,2',3',4,4',5-hexachlorobiphenyl co-treated with 2,4,5,2',4',5'-hexachlorobiphenyl co-treated with PCB 180] results in increased expression of TYMS-PS mRNA (PMID 25510870)
- [2,4,4'-trichlorobiphenyl co-treated with 2,5,2',5'-tetrachlorobiphenyl co-treated with 2,4,5,2',5'-pentachlorobiphenyl co-treated with 2,2',3',4,4',5-hexachlorobiphenyl co-treated with 2,4,5,2',4',5'-hexachlorobiphenyl co-treated with PCB 180] results in decreased expression of UAP1L1 mRNA (PMID 25510870)
- [2,4,4'-trichlorobiphenyl co-treated with 2,5,2',5'-tetrachlorobiphenyl co-treated with 2,4,5,2',5'-pentachlorobiphenyl co-treated with 2,2',3',4,4',5-hexachlorobiphenyl co-treated with 2,4,5,2',4',5'-hexachlorobiphenyl co-treated with PCB 180] results in increased expression of UBE2C mRNA (PMID 25510870)
- [2,4,4'-trichlorobiphenyl co-treated with 2,5,2',5'-tetrachlorobiphenyl co-treated with 2,4,5,2',5'-pentachlorobiphenyl co-treated with 2,2',3',4,4',5-hexachlorobiphenyl co-treated with 2,4,5,2',4',5'-hexachlorobiphenyl co-treated with PCB 180] results in increased expression of UBE2T mRNA (PMID 25510870)
- [2,4,4'-trichlorobiphenyl co-treated with 2,5,2',5'-tetrachlorobiphenyl co-treated with 2,4,5,2',5'-pentachlorobiphenyl co-treated with 2,2',3',4,4',5-hexachlorobiphenyl co-treated with 2,4,5,2',4',5'-hexachlorobiphenyl co-treated with PCB 180] results in decreased expression of UBE2W mRNA (PMID 25510870)
- [2,4,4'-trichlorobiphenyl co-treated with 2,5,2',5'-tetrachlorobiphenyl co-treated with 2,4,5,2',5'-pentachlorobiphenyl co-treated with 2,2',3',4,4',5-hexachlorobiphenyl co-treated with 2,4,5,2',4',5'-hexachlorobiphenyl co-treated with PCB 180] results in increased expression of UBN2 mRNA (PMID 25510870)
- [2,4,4'-trichlorobiphenyl co-treated with 2,5,2',5'-tetrachlorobiphenyl co-treated with 2,4,5,2',5'-pentachlorobiphenyl co-treated with 2,2',3',4,4',5-hexachlorobiphenyl co-treated with 2,4,5,2',4',5'-hexachlorobiphenyl co-treated with PCB 180] results in decreased expression of UHMK1 mRNA (PMID 25510870)
- [2,4,4'-trichlorobiphenyl co-treated with 2,5,2',5'-tetrachlorobiphenyl co-treated with 2,4,5,2',5'-pentachlorobiphenyl co-treated with 2,2',3',4,4',5-hexachlorobiphenyl co-treated with 2,4,5,2',4',5'-hexachlorobiphenyl co-treated with PCB 180] results in increased expression of UHRF1 mRNA (PMID 25510870)
- [2,4,4'-trichlorobiphenyl co-treated with 2,5,2',5'-tetrachlorobiphenyl co-treated with 2,4,5,2',5'-pentachlorobiphenyl co-treated with 2,2',3',4,4',5-hexachlorobiphenyl co-treated with 2,4,5,2',4',5'-hexachlorobiphenyl co-treated with PCB 180] results in decreased expression of UIMC1 mRNA (PMID 25510870)
- [2,4,4'-trichlorobiphenyl co-treated with 2,5,2',5'-tetrachlorobiphenyl co-treated with 2,4,5,2',5'-pentachlorobiphenyl co-treated with 2,2',3',4,4',5-hexachlorobiphenyl co-treated with 2,4,5,2',4',5'-hexachlorobiphenyl co-treated with PCB 180] results in increased expression of ULBP1 mRNA (PMID 25510870)
- [2,4,4'-trichlorobiphenyl co-treated with 2,5,2',5'-tetrachlorobiphenyl co-treated with 2,4,5,2',5'-pentachlorobiphenyl co-treated with 2,2',3',4,4',5-hexachlorobiphenyl co-treated with 2,4,5,2',4',5'-hexachlorobiphenyl co-treated with PCB 180] results in increased expression of UNC45B mRNA (PMID 25510870)
- [2,4,4'-trichlorobiphenyl co-treated with 2,5,2',5'-tetrachlorobiphenyl co-treated with 2,4,5,2',5'-pentachlorobiphenyl co-treated with 2,2',3',4,4',5-hexachlorobiphenyl co-treated with 2,4,5,2',4',5'-hexachlorobiphenyl co-treated with PCB 180] results in decreased expression of UNC80 mRNA (PMID 25510870)
- [2,4,4'-trichlorobiphenyl co-treated with 2,5,2',5'-tetrachlorobiphenyl co-treated with 2,4,5,2',5'-pentachlorobiphenyl co-treated with 2,2',3',4,4',5-hexachlorobiphenyl co-treated with 2,4,5,2',4',5'-hexachlorobiphenyl co-treated with PCB 180] results in decreased expression of UQCR10 mRNA (PMID 25510870)
- [2,4,4'-trichlorobiphenyl co-treated with 2,5,2',5'-tetrachlorobiphenyl co-treated with 2,4,5,2',5'-pentachlorobiphenyl co-treated with 2,2',3',4,4',5-hexachlorobiphenyl co-treated with 2,4,5,2',4',5'-hexachlorobiphenyl co-treated with PCB 180] results in decreased expression of UQCR11 mRNA (PMID 25510870)
- [2,4,4'-trichlorobiphenyl co-treated with 2,5,2',5'-tetrachlorobiphenyl co-treated with 2,4,5,2',5'-pentachlorobiphenyl co-treated with 2,2',3',4,4',5-hexachlorobiphenyl co-treated with 2,4,5,2',4',5'-hexachlorobiphenyl co-treated with PCB 180] results in decreased expression of UQCRH mRNA (PMID 25510870)
- [2,4,4'-trichlorobiphenyl co-treated with 2,5,2',5'-tetrachlorobiphenyl co-treated with 2,4,5,2',5'-pentachlorobiphenyl co-treated with 2,2',3',4,4',5-hexachlorobiphenyl co-treated with 2,4,5,2',4',5'-hexachlorobiphenyl co-treated with PCB 180] results in decreased expression of URAD mRNA (PMID 25510870)
- [2,4,4'-trichlorobiphenyl co-treated with 2,5,2',5'-tetrachlorobiphenyl co-treated with 2,4,5,2',5'-pentachlorobiphenyl co-treated with 2,2',3',4,4',5-hexachlorobiphenyl co-treated with 2,4,5,2',4',5'-hexachlorobiphenyl co-treated with PCB 180] results in increased expression of URB1 mRNA (PMID 25510870)
- [2,4,4'-trichlorobiphenyl co-treated with 2,5,2',5'-tetrachlorobiphenyl co-treated with 2,4,5,2',5'-pentachlorobiphenyl co-treated with 2,2',3',4,4',5-hexachlorobiphenyl co-treated with 2,4,5,2',4',5'-hexachlorobiphenyl co-treated with PCB 180] results in increased expression of URB2 mRNA (PMID 25510870)
- [2,4,4'-trichlorobiphenyl co-treated with 2,5,2',5'-tetrachlorobiphenyl co-treated with 2,4,5,2',5'-pentachlorobiphenyl co-treated with 2,2',3',4,4',5-hexachlorobiphenyl co-treated with 2,4,5,2',4',5'-hexachlorobiphenyl co-treated with PCB 180] results in decreased expression of USH1C mRNA (PMID 25510870)
- [2,4,4'-trichlorobiphenyl co-treated with 2,5,2',5'-tetrachlorobiphenyl co-treated with 2,4,5,2',5'-pentachlorobiphenyl co-treated with 2,2',3',4,4',5-hexachlorobiphenyl co-treated with 2,4,5,2',4',5'-hexachlorobiphenyl co-treated with PCB 180] results in decreased expression of USP17LA mRNA (PMID 25510870)
- [2,4,4'-trichlorobiphenyl co-treated with 2,5,2',5'-tetrachlorobiphenyl co-treated with 2,4,5,2',5'-pentachlorobiphenyl co-treated with 2,2',3',4,4',5-hexachlorobiphenyl co-treated with 2,4,5,2',4',5'-hexachlorobiphenyl co-treated with PCB 180] results in decreased expression of USP31 mRNA (PMID 25510870)
- [2,4,4'-trichlorobiphenyl co-treated with 2,5,2',5'-tetrachlorobiphenyl co-treated with 2,4,5,2',5'-pentachlorobiphenyl co-treated with 2,2',3',4,4',5-hexachlorobiphenyl co-treated with 2,4,5,2',4',5'-hexachlorobiphenyl co-treated with PCB 180] results in increased expression of USP43 mRNA (PMID 25510870)
- [2,4,4'-trichlorobiphenyl co-treated with 2,5,2',5'-tetrachlorobiphenyl co-treated with 2,4,5,2',5'-pentachlorobiphenyl co-treated with 2,2',3',4,4',5-hexachlorobiphenyl co-treated with 2,4,5,2',4',5'-hexachlorobiphenyl co-treated with PCB 180] results in increased expression of USP44 mRNA (PMID 25510870)
- [2,4,4'-trichlorobiphenyl co-treated with 2,5,2',5'-tetrachlorobiphenyl co-treated with 2,4,5,2',5'-pentachlorobiphenyl co-treated with 2,2',3',4,4',5-hexachlorobiphenyl co-treated with 2,4,5,2',4',5'-hexachlorobiphenyl co-treated with PCB 180] results in increased expression of USP49 mRNA (PMID 25510870)
- [2,4,4'-trichlorobiphenyl co-treated with 2,5,2',5'-tetrachlorobiphenyl co-treated with 2,4,5,2',5'-pentachlorobiphenyl co-treated with 2,2',3',4,4',5-hexachlorobiphenyl co-treated with 2,4,5,2',4',5'-hexachlorobiphenyl co-treated with PCB 180] results in decreased expression of UTS2 mRNA (PMID 25510870)
